Regulated entity: BCR-Ml
Type: complex
Organism: Homo sapiens
Identifier: SIGNOR-C434
Members: Immunoglobulin mu heavy chain, Immunoglobulin lambda-1 light chain, CD79A, CD79B

Curated causal relations that act on it:
antigen (small molecule) up-regulates the activity of BCR-Ml (complex) by binding.
  Evidence (PMID 32323266; Homo sapiens, B-lymphocyte): The recognition of antigen by the BCR initiates BCR signaling cascade.

BLK (Tyrosine-protein kinase Blk) up-regulates the activity of BCR-Ml (complex) by phosphorylation.
  Evidence (PMID 32323266; Homo sapiens, B-lymphocyte): The CD79 molecules contain signaling molecules called immunoreceptor tyrosine-based activation motifs (ITAMs) in their intracellular portion. ITAMs are bound by the SRC kinases such as LYN, FYN and B-lymphoid tyrosine kinase (BLK). The crosslinking of BCR by specific antigens induces phosphorylation of ITAM tyrosines by these SRC kinases.

FYN (Tyrosine-protein kinase Fyn) up-regulates the activity of BCR-Ml (complex) by phosphorylation.
  Evidence (PMID 32323266; Homo sapiens, B-lymphocyte): The CD79 molecules contain signaling molecules called immunoreceptor tyrosine-based activation motifs (ITAMs) in their intracellular portion. ITAMs are bound by the SRC kinases such as LYN, FYN and B-lymphoid tyrosine kinase (BLK). The crosslinking of BCR by specific antigens induces phosphorylation of ITAM tyrosines by these SRC kinases.

LYN (Tyrosine-protein kinase Lyn) up-regulates the activity of BCR-Ml (complex) by phosphorylation.
  Evidence (PMID 32323266; Homo sapiens, B-lymphocyte): The CD79 molecules contain signaling molecules called immunoreceptor tyrosine-based activation motifs (ITAMs) in their intracellular portion. ITAMs are bound by the SRC kinases such as LYN, FYN and B-lymphoid tyrosine kinase (BLK). The crosslinking of BCR by specific antigens induces phosphorylation of ITAM tyrosines by these SRC kinases.

CD79A (B-cell antigen receptor complex-associated protein alpha chain) is a component of BCR-Ml (complex).
  Evidence (PMID 32323266; Homo sapiens, B-lymphocyte): BCR consists of a pair of identical immunoglob- ulin heavy (IgH) and light (IgL) chains. though membrane BCR per se is not able to transduce downstream signaling, it does so by making BCR complex with CD79. The extracellular portion of the BCR is non-covalently coupled to a disulfide-linked heterodimer of the CD79A and CD79B. This association allows expression of BCR on the plasma membrane and BCR internalization after antigen recognition.

CD79B (B-cell antigen receptor complex-associated protein beta chain) is a component of BCR-Ml (complex).
  Evidence (PMID 32323266; Homo sapiens, B-lymphocyte): BCR consists of a pair of identical immunoglob- ulin heavy (IgH) and light (IgL) chains. though membrane BCR per se is not able to transduce downstream signaling, it does so by making BCR complex with CD79. The extracellular portion of the BCR is non-covalently coupled to a disulfide-linked heterodimer of the CD79A and CD79B. This association allows expression of BCR on the plasma membrane and BCR internalization after antigen recognition.

Immunoglobulin lambda-1 light chain (Immunoglobulin lambda-1 light chain) is a component of BCR-Ml (complex).
  Evidence (PMID 32323265; Homo sapiens, B-lymphocyte): An antibody is composed of two identical HCs and two identical LCs (either kappa or lambda ), consisting of variable (V) and constant (C) regions linked by disulfide bonds. Pro- genitor B cells rearrange their Ig heavy chain (HC) genes to differentiate into precursor B (pre- B) cells that express μ HCs.

Immunoglobulin mu heavy chain (Immunoglobulin mu heavy chain) is a component of BCR-Ml (complex).
  Evidence (PMID 32323265; Homo sapiens, B-lymphocyte): An antibody is composed of two identical HCs and two identical LCs (either kappa or lambda ), consisting of variable (V) and constant (C) regions linked by disulfide bonds. Pro- genitor B cells rearrange their Ig heavy chain (HC) genes to differentiate into precursor B (pre- B) cells that express μ HCs.